MNXR204010: reaction in the MetaNetX namespace

Reaction: 4-Hydroxy Triazolam Glucuronide [side 1] = 4-Hydroxy Triazolam Glucuronide [side 2]
Mass and charge balanced. Transport between compartments.

The same reaction in each source database:
- VMH 4OH_TRZ_GLCt: 4-Hydroxy Triazolam Glucuronide [extracellular] => 4-Hydroxy Triazolam Glucuronide [cytosol]
- VMH 4OH_TRZ_GLCtex: 4-Hydroxy Triazolam Glucuronide [extracellular] => 4-Hydroxy Triazolam Glucuronide [periplasm]
